dibenzo(a,l)pyrene
organism not stated, Comparative Toxicogenomics Database, MeSH C041517

Interactions in context:
- CYP1B1 protein results in increased metabolism of and results in increased activity of dibenzo(a,l)pyrene (PMID 17961608)
